TRIM58
Type: protein
Organism: Homo sapiens
Identifier: Q8NG06
Protein name: E3 ubiquitin-protein ligase TRIM58

Targets:
- TRIM58 destabilizes DYNC1I2 by polyubiquitination. PMID 25241935
- TRIM58 up-regulates the activity of DDX58 by ubiquitination at Lys172. PMID 23499489